Pathway figure: Lactose and D-galactose catabolism in Hypocrea jecorina
Paper: Metabolic engineering strategies for the improvement of cellulase production by Hypocrea jecorina. Christian P Kubicek, et al. Biotechnol Biofuels. 2009;2:19-19. PMC2749017, F1
Automatic matches of the figure's words to Homo sapiens gene names (unchecked): WDTC1

Caption: Lactose and D-galactose catabolism in Hypocrea jecorina. The heterodisaccharide lactose is cleaved extracellularly into its monomers D-glucose and D-galactose. While D-glucose is assimilated via glycolysis (not shown), D-galactose can be converted by two different pathways. The galactokinase of the classical Leloir pathway (left) is specific for α-D-galactose and therefore, β-D-galactose has to be epimerised to the α-anomer before it can enter this pathway. A second pathway identified in Hypocrea jecorina starts with the reduction of both anomeric forms of D-galactose to galactitol. Two hypothetical pathways are drafted for the further degradation of galactitol.
